Organism: Homo sapiens
Source: TCDB, family

Members (9):
- B2M, CD74, FCGRT, HLA-A, HLA-B, HLA-C, HLA-DQA1, HLA-DQB1, HLA-E

Category: MHC II Receptor (MHC2R)